Curated chemical-gene interactions, Comparative Toxicogenomics Database
Organism: organism not stated

Interactions in context:
- Nitric Oxide affects the reaction [[XDH protein co-treated with the compound] results in increased activity of and results in increased cleavage of CASP3 protein] (PMID 10073970)
- SOD1 protein affects the reaction [[XDH protein co-treated with the compound] results in increased activity of and results in increased cleavage of CASP3 protein] (PMID 10073970)
- [XDH protein co-treated with the compound] results in increased activity of and results in increased cleavage of CASP3 protein (PMID 10073970)
- Allopurinol inhibits the reaction [[XDH protein results in increased metabolism of the compound] which results in increased chemical synthesis of Uric Acid] (PMID 14982945)
- [Allopurinol results in decreased activity of XDH protein] which results in decreased oxidation of the compound (PMID 34044073)
- [baicalein results in decreased activity of XDH protein] which results in decreased oxidation of the compound (PMID 34044073)
- [baicalin results in decreased activity of XDH protein] which results in decreased oxidation of the compound (PMID 34044073)
- [the compound co-treated with XDH protein] promotes the reaction [Serotonin binds to Serotonin] (PMID 192766)
- [the compound co-treated with XDH protein] results in increased chemical synthesis of Reactive Oxygen Species (PMID 19464573)
- [the compound co-treated with XDH protein] results in increased secretion of Serotonin (PMID 192766)
- XDH protein alternative form results in increased oxidation of the compound (PMID 19231354)
- [XDH protein co-treated with the compound] results in increased reduction of adenosine diphosphate-ferric chelate (PMID 14738912)
- [XDH protein results in increased metabolism of the compound] which results in increased chemical synthesis of Uric Acid (PMID 14982945)
- [XDH protein results in increased oxidation of Hypoxanthine] which results in increased chemical synthesis of the compound (PMID 9091892)

Effects on cell and tissue processes:
- [[XDH protein co-treated with the compound] results in increased abundance of Reactive Oxygen Species] which results in increased apoptotic DNA fragmentation, in Human Umbilical Vein Endothelial Cells (PMID 10073970)
- Nitric Oxide affects the reaction [[[XDH protein co-treated with the compound] results in increased abundance of Reactive Oxygen Species] which results in increased apoptotic process], in Human Umbilical Vein Endothelial Cells (PMID 10073970)
- SOD1 protein affects the reaction [[[XDH protein co-treated with the compound] results in increased abundance of Reactive Oxygen Species] which results in increased apoptotic process], in Human Umbilical Vein Endothelial Cells (PMID 10073970)
- [[XDH protein co-treated with the compound] results in increased abundance of Reactive Oxygen Species] which results in increased apoptotic process, in Human Umbilical Vein Endothelial Cells (PMID 10073970)
- Phytic Acid inhibits the reaction [[XDH co-treated with the compound] results in increased response to oxidative stress] (PMID 14738912)
- [XDH co-treated with the compound] results in increased response to oxidative stress (PMID 14738912)

Compound: Xanthine (MeSH D019820)
